Organism: Homo sapiens
Specific function: Receptor for neuropeptide Y and peptide YY. The rank order of affinity of this receptor for pancreatic polypeptides is NPY > [Pro-34] PYY, PYY and [Leu-31, Pro-34] NPY > NPY (2-36) > [Ile-31, Gln-34] PP and PYY (3-36) > PP > NPY free acid.
Domains: 7tm_1 (PF00001)

Pathways
cAMP signaling pathway (map04024); Neuroactive ligand-receptor interaction (map04080); Regulation of lipolysis in adipocytes (map04923)

Associated metabolites
Neuropeptide Y

Gene Ontology
Biological process: G-protein coupled receptor signaling pathway; outflow tract morphogenesis; regulation of multicellular organism growth; glucose metabolic process; locomotory behavior; adenylate cyclase-inhibiting G-protein coupled receptor signaling pathway; regulation of blood pressure; sensory perception of pain; feeding behavior; G protein-coupled receptor signaling pathway, coupled to cyclic nucleotide second messenger
Cellular component: plasma membrane; integral to plasma membrane
Molecular function: pancreatic polypeptide receptor activity; peptide YY receptor activity; neuropeptide Y receptor activity

References
PMID 14702039, PMID 15489334, PMID 1317848, PMID 1321422, PMID 8095935

Protein: Neuropeptide Y receptor type 1 (gene NPY1R, UniProt P25929, HMDBP13635); also called NPY1-R